Ptpmt1, protein tyrosine phosphatase, mitochondrial 1 (Rattus norvegicus)
============================================================

Lipid-related gene in the LIPID MAPS Proteome Database (LMP012587). Gene ID 29390. UniProt G3V7B6.

Synonyms: Plip;
Alternate names: phosphatidylglycerophosphatase and protein-tyrosine phosphatase 1; PTEN-like phosphatase; protein-tyrosine phosphatase mitochondrial 1;
Map Location: 3q24
Summary: mouse homolog is a phosphatase which specifically catalyzes the conversion of phosphatidylinositol 5-phosphate to phosphatidylinositol [RGD, Feb 2006]
Reactome pathways: Glycerophospholipid biosynthesis; Metabolism; Metabolism of lipids and lipoproteins; Phospholipid metabolism; Synthesis of PG
GO function: protein tyrosine phosphatase activity (IEA); protein tyrosine/serine/threonine phosphatase activity (IEA)
GO component: nucleus (IEA)
Domains: Dual specificity phosphatase; Dual specificity phosphatase, catalytic domain; Protein-tyrosine phosphatase, active site; Protein-tyrosine phosphatase-like; Protein-tyrosine/Dual specificity phosphatase